Pathway figure: Proposed model of irisin effects on pancreatic cancer
Paper: Irisin inhibits pancreatic cancer cell growth via the AMPK-mTOR pathway. Jiayu Liu, et al. Sci Rep. 2018;8:15247. PMC6189061, F5
Automatic matches of the figure's words to Homo sapiens gene names (unchecked): CCND1, CDH1, MTOR, PC

Caption: Proposed model of irisin effects on pancreatic cancer. AMPK: adenosine monophosphate-activated protein kinase, P: phosphorylation sites, EMT: epithelial- mesenchymal transition, p70S6 kinase: ribosomal protein S6 kinase, 4E-BP1: eukaryotic translation initiation factor 4E binding protein 1, PC: pancreatic cancer.
